EC 1.14.14.52: (S)-limonene 7-monooxygenase

Other names: (-)-limonene 7-monooxygenase; (-)-limonene hydroxylase; (-)-limonene monooxygenase
Class: Oxidoreductases (EC 1.-.-.-) > Acting on paired donors, with incorporation or reduction of molecular oxygen. The oxygen incorporated need not be derived from O2 (EC 1.14.-.-) > With reduced flavin or flavoprotein as one donor, and incorporation of one atom of oxygen (EC 1.14.14.-)
Reaction catalysed:
- (4S)-limonene + reduced [NADPH--hemoprotein reductase] + O2 = (4S)-perillyl alcohol + oxidized [NADPH--hemoprotein reductase] + H2O + H(+)
Rhea reactions: (4S)-limonene + reduced [NADPH--hemoprotein reductase] + O2 = (4S)-perillyl alcohol + oxidized [NADPH--hemoprotein reductase] + H2O + H(+) (RHEA:23432)
Comments:
- The enzyme, characterized from the plant Perilla frutescens, participates in the biosynthesis of perillyl aldehyde, the major constituent of the essential oil that accumulates in the glandular trichomes of this plant.
- Some forms of the enzyme also catalyze the oxidation of (-)-perillyl alcohol to (-)-perillyl aldehyde.
- Formerly EC 1.14.13.49.
Cofactors recorded on its proteins: heme (2)
Pathways recorded on its proteins:
- Terpene metabolism; (4R)-limonene degradation (2)
- Lipid metabolism; arachidonate metabolism (1)
- Steroid metabolism; cholesterol metabolism (1)
- Lipid metabolism; fatty acid metabolism (1)

Swiss-Prot proteins (3 in 2 organisms):
- Geobacillus stearothermophilus (Bacillus stearothermophilus): O85057
- Homo sapiens (Human): CYP2C9 (P11712), CYP2C19 (P33261)
